Steroidogenesis
Source: PathBank, through Pathway Commons. Organism: Homo sapiens.
The pairs below are inferred automatically from reactions and complexes. Any citations are for those, not for the pair itself.

Relations between its molecules:
- AKR1C4 catalyses a step that precedes the step catalysed by AKR1D1 [PMID 18624455, 21570127].
- AKR1D1 catalyses a step that precedes the step catalysed by AKR1C4 [PMID 7508385, 11158055, 12543708, 12604236, 18624455].
- CYP11A1 catalyses a step that precedes the step catalysed by CYP17A1.
- CYP11B1 catalyses a step that precedes the step catalysed by CYP11B2.
- CYP17A1 catalyses a step that precedes the step catalysed by CYP11A1; CYP21A2 [PMID 1864962, 3038528, 3487786, 7893148, 10406467, 16541276 and 3 more]; HSD3B1 [PMID 1944309, 2243100, 2770297, 9536209, 9931027, 10406467 and 15 more].
- CYP21A2 catalyses a step that precedes the step catalysed by CYP17A1, HSD11B2, HSD3B1, HSD3B2.
- HSD3B1 catalyses a step that precedes the step catalysed by CYP17A1 [PMID 1714904, 1944309, 2243100, 2770297, 2843762, 8550762 and 8 more]; CYP21A2 [PMID 1496017, 1864962, 1944309, 2243100, 2770297, 3038528 and 6 more].
- HSD3B2 catalyses a step that precedes the step catalysed by HSD11B2.
- Each of Dihydrocortisol, 5beta-dihydroaldosterone is consumed under control of AKR1C4, AKR1D1.
- Each of 3a,21-Dihydroxy-5b-pregnane-11,20-dione, 11b,21-Dihydroxy-5b-pregnane-3,20-dione, tetrahydrocortisol, Urocortisone is consumed under control of AKR1C4.
- 11b,17a,21-Trihydroxypreg-nenolone is consumed under control of HSD3B2.
- Each of 11b-Hydroxyprogesterone, dioxygen is consumed under control of CYP21A2.
- Each of 21-Deoxycortisol, electron donor is consumed under control of CYP17A1, CYP21A2.
- Each of (20R,22R)-20,22-dihydroxycholesterol, 22b-Hydroxycholesterol, (20R)-17alpha,20-dihydroxycholesterol is consumed under control of CYP11A1.
- 20-hydroxycholesterol is consumed under control of CYP11A1, CYP17A1.
- acceptor is consumed under control of CYP17A1.
- Each of NAD(+), 21-hydroxypregnenolone is consumed under control of HSD3B1.
- cholesterol is consumed under control of CYP11A1 [PMID 3024157, 9578606, 10888668, 11226075, 16054388, 16199348 and 2 more].
- 18-hydroxycorticosterone is consumed under control of CYP11B2 [PMID 1594605, 2256920, 2592361, 9177280, 9360501, 9625333 and 2 more].
- pregnenolone is consumed under control of CYP17A1 [PMID 1714904, 2843762, 7893148, 8550762, 9326943, 9435441 and 14 more]; CYP21A2; HSD3B1 [PMID 1944309, 2243100, 2770297, 12832414, 16023337, 16054388].
- corticosterone is consumed under control of CYP11B1, HSD11B2.
- cortisone is consumed under control of AKR1D1 [PMID 25500266].
- 11-deoxycorticosterone is consumed under control of CYP11B1 [PMID 11196410, 16054388].
- progesterone is consumed under control of AKR1D1 [PMID 18624455, 30928400]; CYP11B2; CYP17A1 [PMID 1714904, 2843762, 7893148, 8550762, 9326943, 9435441 and 12 more]; CYP21A2 [PMID 1496017, 1864962, 3038528, 3267225, 3487786, 8518786 and 7 more].
- 3alpha-hydroxy-5beta-pregnan-20-one is consumed under control of AKR1C4 [PMID 12604236].
- 17alpha-hydroxyprogesterone is consumed under control of CYP11B1; CYP21A2 [PMID 1864962, 3038528, 3487786, 16541276, 18381579, 18381580 and 1 more].
- cortisol is consumed under control of AKR1D1 [PMID 21276783, 30928400]; HSD11B2 [PMID 1885595, 2889032, 7859916, 11673786, 15466942, 17515840 and 3 more]; HSD3B2.
- 17,21-dihydroxy-5beta-pregnane-3,11,20-trione is consumed under control of AKR1C4 [PMID 8543560]; AKR1D1.
- 17alpha,21-dihydroxypregnenolone is consumed under control of CYP11B1, CYP21A2, HSD3B1.
- 11-deoxycortisol is consumed under control of CYP11B1 [PMID 1594605, 1741400, 2022736, 2592361, 8506298, 8768848 and 8 more].
- 17alpha-hydroxypregnenolone is consumed under control of CYP21A2; HSD3B1 [PMID 1944309, 2243100, 2770297, 12205101, 12832414].
- 5alpha-pregnane-3,20-dione is consumed under control of AKR1C4 [PMID 7382504, 10998348, 12604236]; AKR1D1.
- Tetrahydrocorticosterone is consumed under control of AKR1C4, HSD11B1.
- Dihydrocortisol is used to produce cortisol, tetrahydrocortisol.
- Each of 3a,21-Dihydroxy-5b-pregnane-11,20-dione, 11-dehydrocorticosterone is used to produce 21-Hydroxy-5b-pregnane-3,11,20-trione.
- 11b,17a,21-Trihydroxypreg-nenolone is used to produce cortisol.
- 11b,21-Dihydroxy-5b-pregnane-3,20-dione is used to produce Tetrahydrocorticosterone.
- 11b-Hydroxyprogesterone is used to produce acceptor, corticosterone.
- 21-Deoxycortisol is used to produce 11b-Hydroxyprogesterone, acceptor, cortisol, electron donor.
- (20R,22R)-20,22-dihydroxycholesterol is used to produce 4-methylpentanal, pregnenolone [PMID 3024157, 9578606, 21636783].
- 20-hydroxycholesterol is used to produce (20R)-17alpha,20-dihydroxycholesterol, (20R,22R)-20,22-dihydroxycholesterol.
- electron donor is used to produce 11-deoxycorticosterone, 11-deoxycortisol, 17alpha-hydroxypregnenolone, 17alpha-hydroxyprogesterone, 21-hydroxypregnenolone, acceptor, corticosterone, cortisol, water.
- acceptor is used to produce 11b-Hydroxyprogesterone, electron donor.
- dioxygen is used to produce 11-deoxycorticosterone, acceptor, water.
- NAD(+) is used to produce NADH, hydron, progesterone.
- cholesterol is used to produce 20-hydroxycholesterol [PMID 1525048]; 22b-Hydroxycholesterol.
- 18-hydroxycorticosterone is used to produce aldosterone [PMID 2256920, 2592361].
- pregnenolone is used to produce 21-hydroxypregnenolone, NADH, acceptor, hydron; progesterone [PMID 16023337]; 17alpha-hydroxypregnenolone [PMID 7893148, 10406467].
- corticosterone is used to produce 11-dehydrocorticosterone, 11b,21-Dihydroxy-5b-pregnane-3,20-dione; 18-hydroxycorticosterone [PMID 2256920, 2592361].
- Each of cortisone, Urocortisone is used to produce 17,21-dihydroxy-5beta-pregnane-3,11,20-trione.
- 11-deoxycorticosterone is used to produce corticosterone [PMID 1741400, 2592361].
- progesterone is used to produce 11b-Hydroxyprogesterone, 5alpha-pregnane-3,20-dione, acceptor, water; 11-deoxycorticosterone [PMID 3038528, 3487786, 16541276, 18381579, 18381580]; 17alpha-hydroxyprogesterone [PMID 7893148, 10406467].
- 3alpha-hydroxy-5beta-pregnan-20-one is used to produce 5alpha-pregnane-3,20-dione.
- 17alpha-hydroxyprogesterone is used to produce 21-Deoxycortisol, acceptor; 11-deoxycortisol [PMID 3038528, 3487786, 16541276, 18381579, 18381580].
- cortisol is used to produce 11b,17a,21-Trihydroxypreg-nenolone, Dihydrocortisol; cortisone [PMID 1885595, 2889032, 7859916, 11673786, 15466942].
- 17,21-dihydroxy-5beta-pregnane-3,11,20-trione is used to produce Urocortisone, cortisone.
- 17alpha,21-dihydroxypregnenolone is used to produce 11-deoxycortisol, 11b,17a,21-Trihydroxypreg-nenolone, 17alpha-hydroxypregnenolone.
- 21-hydroxypregnenolone is used to produce 11-deoxycorticosterone.
- tetrahydrocortisol is used to produce Dihydrocortisol.
- 11-deoxycortisol is used to produce cortisol [PMID 1741400, 2592361, 9536209, 15755848].
- 17alpha-hydroxypregnenolone is used to produce 17alpha-hydroxyprogesterone [PMID 12205101]; 17alpha,21-dihydroxypregnenolone.
- 5alpha-pregnane-3,20-dione is used to produce 3alpha-hydroxy-5beta-pregnan-20-one, progesterone.
- 22b-Hydroxycholesterol is used to produce (20R,22R)-20,22-dihydroxycholesterol.
- (20R)-17alpha,20-dihydroxycholesterol is used to produce 17alpha-hydroxypregnenolone, 4-methylpentanal.
- 5beta-dihydroaldosterone is used to produce 3alpha,11beta,21-Trihydroxy-20-oxo-5beta-pregnan-18-al, aldosterone.
- Tetrahydrocorticosterone is used to produce 11b,21-Dihydroxy-5b-pregnane-3,20-dione, 3a,21-Dihydroxy-5b-pregnane-11,20-dione.
- AKR1C4 controls production of 11b,21-Dihydroxy-5b-pregnane-3,20-dione, 17,21-dihydroxy-5beta-pregnane-3,11,20-trione, 21-Hydroxy-5b-pregnane-3,11,20-trione, 3alpha,11beta,21-Trihydroxy-20-oxo-5beta-pregnan-18-al, 3alpha-hydroxy-5beta-pregnan-20-one, 5alpha-pregnane-3,20-dione, Dihydrocortisol, Tetrahydrocorticosterone, Urocortisone, tetrahydrocortisol.
- AKR1D1 controls production of 17,21-dihydroxy-5beta-pregnane-3,11,20-trione, Dihydrocortisol, aldosterone, cortisol, cortisone, progesterone; 5alpha-pregnane-3,20-dione [PMID 18624455].
- CYP11A1 controls production of (20R,22R)-20,22-dihydroxycholesterol [PMID 3024157, 9578606]; 17alpha-hydroxypregnenolone, 20-hydroxycholesterol, 22b-Hydroxycholesterol; pregnenolone [PMID 11226075, 16054388, 16232916, 19900470]; 4-methylpentanal [PMID 16232916].
- CYP11B1 controls production of 11b,17a,21-Trihydroxypreg-nenolone, 18-hydroxycorticosterone, 21-Deoxycortisol; corticosterone [PMID 16054388]; cortisol [PMID 1741400, 2592361, 9536209, 16054388, 19900470, 22172629].
- CYP11B2 controls production of 11b-Hydroxyprogesterone; aldosterone [PMID 1741400, 2256920, 2592361, 12525251, 12783697, 15731365 and 4 more].
- CYP17A1 controls production of (20R)-17alpha,20-dihydroxycholesterol, 11b-Hydroxyprogesterone, acceptor, electron donor; 17alpha-hydroxyprogesterone [PMID 7893148, 10406467, 16030167, 17194026, 17386955, 21427057 and 1 more]; 17alpha-hydroxypregnenolone [PMID 7893148, 10406467, 16030167, 17194026, 17386955, 29100959].
- CYP21A2 controls production of 17alpha,21-dihydroxypregnenolone, 17alpha-hydroxypregnenolone, 21-hydroxypregnenolone, acceptor, corticosterone, cortisol, water; 11-deoxycorticosterone [PMID 1864962, 3038528, 3487786, 16541276, 17194026, 18381579 and 1 more]; 11-deoxycortisol [PMID 1864962, 3038528, 3487786, 16541276, 18381579, 18381580].
- HSD11B1 controls production of 3a,21-Dihydroxy-5b-pregnane-11,20-dione.
- HSD11B2 controls production of cortisone [PMID 1885595, 2889032, 7859916, 11673786, 15466942, 17515840 and 2 more]; 11-dehydrocorticosterone.
- HSD3B1 controls production of 11-deoxycorticosterone, 11-deoxycortisol, NADH, hydron; progesterone [PMID 1944309, 2243100, 2770297, 12832414, 16023337, 16054388]; 17alpha-hydroxyprogesterone [PMID 2243100, 12205101].
- HSD3B2 controls production of 11b,17a,21-Trihydroxypreg-nenolone, cortisol.
- 11b-Hydroxyprogesterone reacts with electron donor.
- 21-Deoxycortisol reacts with acceptor, electron donor.
- electron donor reacts with 17alpha-hydroxyprogesterone, dioxygen, pregnenolone, progesterone.
- dioxygen reacts with progesterone.
- NAD(+) reacts with pregnenolone.

Genes (11): AKR1C4, AKR1D1, CYP11A1, CYP11B1, CYP11B2, CYP17A1, CYP21A2, HSD11B1, HSD11B2, HSD3B1, HSD3B2
Small molecules (42): (20R)-17alpha,20-dihydroxycholesterol; (20R,22R)-20,22-dihydroxycholesterol; 11-dehydrocorticosterone; 11-deoxycorticosterone; 11-deoxycortisol; 11b,17a,21-Trihydroxypreg-nenolone; 11b,21-Dihydroxy-5b-pregnane-3,20-dione; 11b-Hydroxyprogesterone; 17,21-dihydroxy-5beta-pregnane-3,11,20-trione; 17alpha,21-dihydroxypregnenolone; 17alpha-hydroxypregnenolone; 17alpha-hydroxyprogesterone; 18-hydroxycorticosterone; 20-hydroxycholesterol; 21-Deoxycortisol; 21-Hydroxy-5b-pregnane-3,11,20-trione; 21-hydroxypregnenolone; 22b-Hydroxycholesterol; 3a,21-Dihydroxy-5b-pregnane-11,20-dione; 3alpha,11beta,21-Trihydroxy-20-oxo-5beta-pregnan-18-al; 3alpha-hydroxy-5beta-pregnan-20-one; 4-methylpentanal; 5alpha-pregnane-3,20-dione; 5beta-dihydroaldosterone; Dihydrocortisol; NAD(+); NADH; Tetrahydrocorticosterone; Urocortisone; acceptor; aldosterone; cholesterol; corticosterone; cortisol; cortisone; dioxygen; electron donor; hydron; pregnenolone; progesterone; tetrahydrocortisol; water